Organism: Rattus norvegicus
Source: iPTMnet
Note: the organism is that of the substrates

Substrates (phosphorylation sites) (1):
- L1cam (L1 cell adhesion molecule): S1183 (SIGNOR); PMID 8592152

Enzyme: Csnk2a2
